Organism: Lactobacillus helveticus DPC 4571
Source: RegPrecise 3
Regulator type: RNA regulatory element
Size: 1 genes in 1 operons
Method: comparative genomics reconstruction; positions are relative to the first gene's start codon

Regulated operons:
Operon alaS
  Element: TTCAGCTTAAGATAT... at -209 (score 56.2)
  alaS (lhv_0438): Alanyl-tRNA synthetase (EC 6.1.1.7)

Regulon: T-box(Ala) regulon
Biological process: Amino acid metabolism
Effector: Ala-tRNA
Regulator family: RF00230
Regulog: T-box(Ala) - Lactobacillaceae
